Molybdopterin biosynthesis in Bacillus anthracis (strain CDC 684 / NRRL 3495)

Class: Cofactor biosynthesis

Member: GTP 3',8-cyclase, gene moaA (BAMEG_1006), UniProt C3LA56, EC 4.1.99.22
  GTP + AH2 + S-adenosyl-L-methionine = (8S)-3',8-cyclo-7,8-dihydroguanosine 5'-triphosphate + 5'-deoxyadenosine + L-methionine + A + H(+) [RHEA:49576]
  Cofactors: [4Fe-4S] cluster
  Function: Catalyzes the cyclization of GTP to (8S)-3',8-cyclo-7,8-dihydroguanosine 5'-triphosphate.
  Evidence for the pathway: by sequence model
Member: Cyclic pyranopterin monophosphate synthase, gene moaC (BAMEG_5006), UniProt C3LA30, EC 4.6.1.17
  (8S)-3',8-cyclo-7,8-dihydroguanosine 5'-triphosphate = cyclic pyranopterin phosphate + diphosphate [RHEA:49580]
  Evidence for the pathway: by sequence model
